MNXR163193: UDP-N-acetyl-beta-L-rhamnosamine dehydrogenase

Reaction: UDP-2-acetamido-2,6-dideoxy-beta-L-lyxo-4-hexulose (MNXM1094403) + NADPH (MNXM738702) = UDP-N-acetyl-beta-L-rhamnosamine (MNXM1094411) + NADP(+) (MNXM5)
Not balanced or not checked.

The same reaction in each source database:
- BiGG UDPARMNDH_p (UDP-N-acetyl-beta-L-rhamnosamine dehydrogenase): Nicotinamide adenine dinucleotide phosphate + UDP-N-acetyl-beta-L-rhamnosamine = H+ + Nicotinamide adenine dinucleotide phosphate - reduced + UDP-2-acetamido-2,6-dideoxy-beta-L-lyxo-4-hexulose
